Valine
Sus scrofa, Comparative Toxicogenomics Database, MeSH D014633

Effects on cell and tissue processes:
- [bisphenol A affects amino acid metabolic process] which results in decreased abundance of Valine, in Endometrium, Cells, Cultured, Organoids (PMID 38848930)
- [bisphenol A affects amino acid metabolic process] which results in decreased secretion of Valine, in Endometrium, Cells, Cultured, Organoids, Extracellular Fluid (PMID 38848930)
- [deoxynivalenol affects amino acid metabolic process] which affects the abundance of Valine, in Jejunum, Enterocytes, Cell Line (PMID 37257635)
